Reaction: formaldehyde + an oxidized flavin + 1,7-dimethylxanthine + H2O = caffeine + a reduced flavin + O2
Not balanced or not checked.
Compounds:
- formaldehyde (MNXM1364673; chebi:16842), CH2O, charge 0, SMILES [H]C([H])=O
- an oxidized flavin (MNXM729100; chebi:60531), C12H8N4O2*, charge -1, SMILES [*]N1C2=CC(C)=C(C)C=C2N=C2C(=O)[N-]C(=O)N=C21
- 1,7-dimethylxanthine (MNXM758; chebi:25858), C7H8N4O2, charge 0, SMILES CN1C=NC2=C1C(=O)N(C)C(=O)N2
- H2O (WATER; mnx:WATER), H2O, charge 0, SMILES [H]O[H]
- caffeine (MNXM680; chebi:27732), C8H10N4O2, charge 0, SMILES CN1C=NC2=C1C(=O)N(C)C(=O)N2C
- a reduced flavin (MNXM728238; chebi:62787), C12H11N4O2*, charge 0, SMILES [*]N1C2=CC(C)=C(C)C=C2NC2=C1NC(=O)NC2=O
- O2 (MNXM735438; chebi:15379), O2, charge 0, SMILES O=O

The same reaction in each source database:
- MetaCyc: caffeine + a reduced [NADPH-hemoprotein reductase] + dioxygen => paraxanthine + an oxidized [NADPH-hemoprotein reductase] + formaldehyde + H2O

Names: unspecific monooxygenase
EC numbers: 1.14.14.1 (unspecific monooxygenase)
Source identifiers: MetaCyc RXN66-598
MetaNetX MNXR165355
